Text mining of the figure suggests these Homo sapiens genes: CASTOR1, EEF2K, EIF4E, TSC2, TSC1, RHEB, MTOR, MSX2, PDK1, PTEN, RICTOR, SGK1

Caption: Diagram of the regulatory mechanism of mTOR signaling pathway in mesenchymal stem cells.
Paper: Recent advances of the mammalian target of rapamycin signaling in mesenchymal stem cells. Huarui Cai, et al. Front Genet. 2022;13:970699. PMC9468880, F2
Pathway figure: Recent advances of the mammalian target of rapamycin signaling in mesenchymal stem cells
